Mcrip2 (MGI:MGI:1915491)
Organism: Mus musculus
Type: Gene Ontology causal activity model

Annotated activities:
- Mcrip2 has no recorded biological process [no data found: GO_REF:0000015]
- Mcrip2 has protein binding; input Tfg [physical interaction: PMID 11591653]